# References for The PTS Mannose-Fructose-Sorbose (Man) Family (TC 4.A.6)

Aké, F.M., P. Joyet, J. Deutscher, and E. Milohanic. (2011). Mutational analysis of glucose transport regulation and glucose-mediated virulence gene repression in Listeria monocytogenes. Mol. Microbiol. 81: 274-293.
Bidart, G.N., J. Rodríguez-Díaz, V. Monedero, and M.J. Yebra. (2014). A unique gene cluster for the utilization of the mucosal and human milk-associated glycans galacto-N-biose and lacto-N-biose in Lactobacillus casei. Mol. Microbiol. 93: 521-538.
Bourand, A., M.J. Yebra, G. Boël, A. Mazé, and J. Deutscher. (2013). Utilization of D-ribitol by Lactobacillus casei BL23 requires a mannose-type phosphotransferase system and three catabolic enzymes. J. Bacteriol. 195: 2652-2661.
Brinkkötter, A., H. Klöss, C. Alpert, and J.W. Lengeler. (2000). Pathways for the utilization of N-acetyl-galactosamine and galactosamine in Escherichia coli. Mol. Microbiol. 37: 125-135.
Brockmeier, A., M. Skopnik, B. Koch, C. Herrmann, W. Hengstenberg, S. Welti, and K. Scheffzek. (2009). Activity of the Enterococcus faecalis EIIA(gnt) PTS component and its strong interaction with EIIB(gnt). Biochem. Biophys. Res. Commun. 388: 630-636.
Chaillou, S., P.H. Pouwels, and P.W. Postma. (1999). Transport of D-xylose in Lactobacillus pentosus, Lactobacillus casei, and Lactobacillus plantarum: evidence for a mechanism of facilitated diffusion via the phosphoenolpyruvate:mannose phosphotransferase system. J. Bacteriol. 181: 4768-4773.
Charrier, V., J. Deutscher, A. Galinier, and I. Martin-Verstraete. (1997). Protein phosphorylation chain of a Bacillus subtilis fructose-specific phosphotransferase system and its participation in regulation of the expression of the lev operon. Biochemistry 36: 1163-1172.
Cléon, F., J. Habersetzer, F. Alcock, H. Kneuper, P.J. Stansfeld, H. Basit, M.I. Wallace, B.C. Berks, and T. Palmer. (2015). The TatC component of the twin-arginine protein translocase functions as an obligate oligomer. Mol. Microbiol. 98: 111-129.
Cochu, A., C. Vadeboncoeur, S. Moineau, and M. Frenette. (2003). Genetic and biochemical characterization of the phosphoenolpyruvate:glucose/mannose phosphotransferase system of Streptococcus thermophilus. Appl. Environ. Microbiol. 69: 5423-5432.
Daba, G.M., N. Ishibashi, X. Gong, H. Taki, K. Yamashiro, Y.Y. Lim, T. Zendo, and K. Sonomoto. (2018). Characterisation of the action mechanism of a Lactococcus-specific bacteriocin, lactococcin Z. J Biosci Bioeng 126: 603-610.
Eimer, E., J. Fröbel, A.S. Blümmel, and M. Müller. (2015). TatE as a Regular Constituent of Bacterial Twin-arginine Protein Translocases. J. Biol. Chem. 290: 29281-29289.
Esquinas-Rychen, M. and B. Erni. (2001). Facilitation of bacteriophage lambda DNA injection by inner membrane proteins of the bacterial phosphoenol-pyruvate: carbohydrate phosphotransferase system (PTS). J. Mol. Microbiol. Biotechnol. 3: 361-370.
Gschwind, R.M., G. Gemmecker, M. Leutner, H. Kessler, R. Gutknecht, R. Lanz, K. Flükiger, and B. Erni. (1997). Secondary structure of the IIB domain of the Escherichia coli mannose transporter, a new fold in the class of alpha/beta twisted open-sheet structures. FEBS Lett. 404: 45-50.
Hu, J., K. Hu, D.C. Williams, Jr, M.E. Komlosh, M. Cai, and G.M. Clore. (2008). Solution NMR structures of productive and non-productive complexes between the A and B domains of the cytoplasmic subunit of the mannose transporter of the Escherichia coli phosphotransferase system. J. Biol. Chem. 283: 11024-11037.
Huber, F. and B. Erni (1996). Membrane topology of the mannose transporter of Escherichia coli K12. Eur. J. Biochem. 239: 810-817.
Ishikawa, M., T. Iwamoto, T. Nakamura, A. Doyle, S. Fukumoto, and Y. Yamada. (2011). Pannexin 3 functions as an ER Ca2+ channel, hemichannel, and gap junction to promote osteoblast differentiation. J. Cell Biol. 193: 1257-1274.
Jeckelmann, J.M. and B. Erni. (2020). The mannose phosphotransferase system (Man-PTS) - Mannose transporter and receptor for bacteriocins and bacteriophages. Biochim. Biophys. Acta. Biomembr 1862: 183412. [Epub: Ahead of Print]
Jeckelmann, J.M. and B. Erni. (2020). Transporters of glucose and other carbohydrates in bacteria. Pflugers Arch. [Epub: Ahead of Print]
Kim, O.B., H. Richter, T. Zaunmüller, S. Graf, and G. Unden. (2011). Role of secondary transporters and phosphotransferase systems in glucose transport by Oenococcus oeni. J. Bacteriol. 193: 6902-6911.
Kjos, M., I.F. Nes, and D.B. Diep. (2011). Mechanisms of resistance to bacteriocins targeting the mannose phosphotransferase system. Appl. Environ. Microbiol. 77: 3335-3342.
Kuzniatsova, L., T.M. Winstone, and R.J. Turner. (2016). Identification of protein-protein interactions between the TatB and TatC subunits of the twin-arginine translocase system and respiratory enzyme specific chaperones. Biochim. Biophys. Acta. 1858: 767-775.
Lee, Y., T. Nishizawa, K. Yamashita, R. Ishitani, and O. Nureki. (2015). Structural basis for the facilitative diffusion mechanism by SemiSWEET transporter. Nat Commun 6: 6112.
Lee, Y.H., S. Kim, J.H. Kim, I.S. Bang, I.S. Lee, S.H. Bang, and Y.K. Park. (2013). A phosphotransferase system permease is a novel component of CadC signaling in Salmonella enterica. FEMS Microbiol. Lett. 338: 54-61.
Liu, X., J. Zeng, K. Huang, and J. Wang. (2019). Structure of the mannose transporter of the bacterial phosphotransferase system. Cell Res 29: 680-682.
Manzoor, I., S. Shafeeq, M. Afzal, and O.P. Kuipers. (2015). Fucose-Mediated Transcriptional Activation of the fcs Operon by FcsR in Streptococcus pneumoniae. J. Mol. Microbiol. Biotechnol. 25: 120-128.
Marion, C., J.M. Stewart, M.F. Tazi, A.M. Burnaugh, C.M. Linke, S.A. Woodiga, and S.J. King. (2012). Streptococcus pneumoniae can utilize multiple sources of hyaluronic acid for growth. Infect. Immun. 80: 1390-1398.
Martin-Verstraete, I., J. Stülke, A. Klier, and G. Rapoport. (1995). Two different mechanisms mediate catabolite repression of the Bacillus subtilis levanase operon. J. Bacteriol. 177: 6919-6927.
Martin-Verstraete, I., V. Michel, and A. Charbit. (1996). The levanase operon of Bacillus subtilis expressed in Escherichia coli can substitute for the mannose permease in mannose uptake and bacteriophage lambda infection. J. Bacteriol. 178: 7112-7119.
Miller, K.A., R.S. Phillips, J. Mrázek, and T.R. Hoover. (2013). Salmonella utilizes D-glucosaminate via a mannose family phosphotransferase system permease and associated enzymes. J. Bacteriol. 195: 4057-4066.
Miller, K.A., R.S. Phillips, P.B. Kilgore, G.L. Smith, and T.R. Hoover. (2015). A Mannose Family Phosphotransferase System Permease and Associated Enzymes Are Required for Utilization of Fructoselysine and Glucoselysine in Salmonella enterica Serovar Typhimurium. J. Bacteriol. 197: 2831-2839.
Navdaeva, V., A. Zurbriggen, S. Waltersperger, P. Schneider, A.E. Oberholzer, P. Bähler, C. Bächler, A. Grieder, U. Baumann, and B. Erni. (2011). Phosphoenolpyruvate: sugar phosphotransferase system from the hyperthermophilic Thermoanaerobacter tengcongensis. Biochemistry 50: 1184-1193.
Nunn, R.S., Z. Markovic-Housley, J.C. Gènovèsio, K. Flükiger, P.J. Rizkallah, H.N. Jansonius, T. Schirmer and B. Erni (1996). The structure of the IIA domain of the mannose transporter from Escherichia coli at 1.7 Å resolution. J. Mol. Biol. 259: 502-511.
Orriss, G.L., B. Erni, and T. Schirmer. (2003). Crystal structure of the IIB(Sor) domain of the sorbose permease from Klebsiella pneumoniae solved to 1.75A resolution. J. Mol. Biol. 327: 1111-1119.
Plumbridge, J. (2015). Regulation of the Utilization of Amino Sugars by Escherichia coli and Bacillus subtilis : Same Genes, Different Control. J. Mol. Microbiol. Biotechnol. 25: 154-167.
Plumbridge, J. and E. Vimr. (1999). Convergent pathways for utilization of the amino sugars N-acetylglucosamine, N-acetylmannosamine, and N-acetylneuraminic acid by Escherichia coli. J. Bacteriol. 181: 47-54.
Reinelt, S., B. Koch, M. Hothorn, W. Hengstenberg, S. Welti, and K. Scheffzek. (2009). Structure of the Enterococcus faecalis EIIA(gnt) PTS component. Biochem. Biophys. Res. Commun. 388: 626-629.
Reizer, J., T.M. Ramseier, A. Reizer and M.H. Saier, Jr. (1996). Novel phosphotransferase genes revealed by bacterial genome analysis: A gene cluster encoding a phosphotransferase system permease and metabolic enzymes concerned with N-acetylgalactosamine metabolism. Microbiol. 142: 231-250.
Rephaeli, A.W. and M.H. Saier, Jr. (1980). Substrate specificity and kinetic characterization of sugar uptake and phosphorylation, catalyzed by the mannose enzyme II of the phosphotransferase system in Salmonella typhimurium. J. Biol. Chem. 255: 8585-8591.
Rodionov, D.A., P. Hebbeln, A. Eudes, J. ter Beek, I.A. Rodionova, G.B. Erkens, D.J. Slotboom, M.S. Gelfand, A.L. Osterman, A.D. Hanson, and T. Eitinger. (2009). A novel class of modular transporters for vitamins in prokaryotes. J. Bacteriol. 191: 42-51.
Seip, S., R. Lanz, R. Gutknecht, K. Flükiger, and B. Erni. (1997). The fructose transporter of Bacillus subtilis encoded by the lev operon: backbone assignment and secondary structure of the IIB(Lev) subunit. Eur J Biochem 243: 306-314.
Stülke, J., I. Martin-Verstraete, V. Charrier, A. Klier, J. Deutscher, and G. Rapoport. (1995). The HPr protein of the phosphotransferase system links induction and catabolite repression of the Bacillus subtilis levanase operon. J. Bacteriol. 177: 6928-6936.
Tymoszewska, A., D.B. Diep, and T. Aleksandrzak-Piekarczyk. (2018). The extracellular loop of Man-PTS subunit IID is responsible for the sensitivity of Lactococcus garvieae to garvicins A, B and C. Sci Rep 8: 15790.
Wehmeier, U.F., B.M. Wöhrl, and J.W. Lengeler. (1995). Molecular analysis of the phosphoenolpyruvate-dependent L-sorbose: phosphotransferase system from Klebsiella pneumoniae and of its multidomain structure. Mol. Gen. Genet. 246: 610-618.
Yebra, M.J., A. Veyrat, M.A. Santos, and G. Pérez-Martínez. (2000). Genetics of L-sorbose transport and metabolism in Lactobacillus casei. J. Bacteriol. 182: 155-163.
Yebra, M.J., V. Monedero, M. Zuniga, J. Deutscher, and G. Perez-Martinez. (2006). Molecular analysis of the glucose-specific phosphoenolpyruvate:sugar phosphotransferase system from Lactobacillus casei and its links with the control of sugar metabolism. Microbiology 152: 95-104.
Zébré, A.C., F.M. Aké, M. Ventroux, R. Koffi-Nevry, M.F. Noirot-Gros, J. Deutscher, and E. Milohanic. (2015). Interaction with enzyme IIBMpo (EIIBMpo) and phosphorylation by phosphorylated EIIBMpo exert antagonistic effects on the transcriptional activator ManR of Listeria monocytogenes. J. Bacteriol. 197: 1559-1572.